Organism: Pseudomonas aeruginosa PAO1
Location: Cytoplasmic
General function: mRNA catabolic process, RNA metabolic process
Specific function: 3'-5'-exoribonuclease activity, ribonuclease R activity, 3'-5' RNA helicase activity, RNA binding, nuclease activity, nucleic acid binding, ribonuclease activity

Reactions:
Water => Nucleoside-Monophosphates + Diribonucleotide

Gene Ontology:
Function: 3'-5'-exoribonuclease activity; ribonuclease R activity; 3'-5' RNA helicase activity; RNA binding; nuclease activity; nucleic acid binding; ribonuclease activity
Process: mRNA catabolic process; RNA metabolic process

Protein: exoribonuclease RNase R virulence protein VacB (rnr, PA4937); also called vacB